Enzyme: Transferred to 3.4.16.6
EC 3.4.16.1
Class: Hydrolases > Acting on peptide bonds (peptidases) > Serine-type carboxypeptidases

Comment:
* Transferred entry: serine carboxypeptidase. Now EC 3.4.16.6, carboxypeptidase D

History:
* EC 3.4.16.1 created 1972 as EC 3.4.12.1 and EC 3.4.21.13, both transferred 1978 to EC 3.4.16.1, deleted 1993
